Pathway: malonyl-CoA biosynthesis
Organism: Pseudomonas syringae pv. syringae (strain B728a)

Class: Lipid metabolism

Sub-pathway: malonyl-CoA from acetyl-CoA
Step 1 of 1: Acetyl-coenzyme A carboxylase carboxyl transferase subunit alpha, gene accA (Psyr_1359), UniProt Q4ZWR2, EC 2.1.3.15
  N(6)-carboxybiotinyl-L-lysyl-[protein] + acetyl-CoA = N(6)-biotinyl-L-lysyl-[protein] + malonyl-CoA [RHEA:54728]
  Location: Cytoplasm
  Function: Component of the acetyl coenzyme A carboxylase (ACC) complex. First, biotin carboxylase catalyzes the carboxylation of biotin on its carrier protein (BCCP) and then the CO(2) group is transferred by the carboxyltransferase to acetyl-CoA to form malonyl-CoA.
  Evidence for the pathway: by sequence model
Step 1 of 1: Acetyl-coenzyme A carboxylase carboxyl transferase subunit beta, gene accD (Psyr_1664), UniProt Q4ZVW0, EC 2.1.3.15
  N(6)-carboxybiotinyl-L-lysyl-[protein] + acetyl-CoA = N(6)-biotinyl-L-lysyl-[protein] + malonyl-CoA [RHEA:54728]
  Cofactors: Zn(2+)
  Location: Cytoplasm
  Function: Component of the acetyl coenzyme A carboxylase (ACC) complex. Biotin carboxylase (BC) catalyzes the carboxylation of biotin on its carrier protein (BCCP) and then the CO(2) group is transferred by the transcarboxylase to acetyl-CoA to form malonyl-CoA.
  Evidence for the pathway: by sequence model
